F10: pathway-derived functional interactions
Reactome functional interaction network. Organism: Homo sapiens.

- F10 acts on and is acted on by [catalysis, same complex, shared input] F7.
- F10 is acted on by [catalysis, same complex, shared input] F3.
- F10 is acted on by [catalysis] FURIN, GGCX.
- F10 is acted on by [expression control] HNF4A.
- F10 is functionally linked, without direction, to [catalysis, inhibition] F2, F8, F9.
- F10 is functionally linked, without direction, to [same complex, same reaction, shared input] F5.
- F10 is functionally linked, without direction, to [same complex, shared input] ITGAM, ITGB2, TFPI.
- F10 is inhibited by (-) [inhibition] PROS1.